CD22: innate immunity interactions
Curated in InnateDB. Organism: Homo sapiens.

- CD19 interacts with CD22 (physical association). pull down, B cell, B-lymphoblastoid cell line, PMID 16408005; anti bait coimmunoprecipitation, B cell, Burkitt lymphoma cell line, PMID 9120258; affinity chromatography technology, PMID 9120258
- CD22 interacts with GRB2 (physical association; GRB2 dna). anti bait coimmunoprecipitation, B cell, B-lymphoblastoid cell line, PMID 11551923; affinity chromatography technology, PMID 11551923; affinity chromatography technology, PMID 10748054
- CD22 interacts with PTPRC (physical association). pull down, B cell, B-lymphoblastoid cell line, PMID 16408005; anti bait coimmunoprecipitation, T cell, T-lymphocyte cell line, PMID 7537381; anti bait coimmunoprecipitation, B cell, Burkitt lymphoma cell line, PMID 15240561; affinity chromatography technology, PMID 10228003; anti bait coimmunoprecipitation, PMID 10648410
- CD22 interacts with SH2D1A (physical association). pull down, B cell, B-lymphoblastoid cell line, PMID 19150402; peptide array, PMID 19150402
- CD22 interacts with SYK (physical association). anti bait coimmunoprecipitation, B cell, Burkitt lymphoma cell line, PMID 8627166; affinity chromatography technology, PMID 8627166
- CD22 physically associates with CD22 (physical association; CD22 as self, CD22 as self). anti tag coimmunoprecipitation, B cell, B-lymphoblastoid cell line, PMID 16408005
- CD22 physically interacts with LYN (physical interaction). affinity chromatography technology, PMID 10228003; enzymatic study, PMID 10748054
- Complex of 3 interactors (physical association). anti tag coimmunoprecipitation, B cell, Burkitt lymphoma cell line, PMID 8627166
- Complex of 3 interactors (physical association; GRB2 dna). anti bait coimmunoprecipitation, B cell, B-lymphocyte cell line, PMID 11551923
- PLCG1 interacts with CD22 (physical association). anti bait coimmunoprecipitation, B cell, Burkitt lymphoma cell line, PMID 8627166; affinity chromatography technology, PMID 8627166
- PTPN6 interacts with CD22 (physical association). anti bait coimmunoprecipitation, B cell, Burkitt lymphoma cell line, PMID 8627166; anti bait coimmunoprecipitation, B cell, B-lymphoblastoid cell line, PMID 11551923; affinity chromatography technology, PMID 10228003; affinity chromatography technology, PMID 11356834; affinity chromatography technology, PMID 8627166; affinity chromatography technology, PMID 11551923; affinity chromatography technology, PMID 9890995